AJM1 (Homo sapiens): relations recorded in Comparative Toxicogenomics Database

AJM1 is affected by FR900359 [PMID 37730182]; benzo[a]pyrene [PMID 27901495]; bisphenol A [PMID 31601247]; caffeine [PMID 35688186]; cisplatin [PMID 27392435]; dicrotophos [PMID 28302478]; sunitinib [PMID 31533062]; triclosan [PMID 30510588]; valproic acid [PMID 29154799].